Crossroads of arginine metabolism in the AD brain
Arginase Inhibition Supports Survival and Differentiation of Neuronal Precursors in Adult Alzheimer’s Disease Mice. Baruh Polis, et al. Int J Mol Sci. 2020 Feb;21(3):1133. PMC7037054, F7

Crossroads of arginine metabolism in the AD brain. NOS oxidatively converts arginine into citrulline and NO. Arginase (ARG) hydrolyzes arginine into ornithine and urea. Arginine decarboxylase (ADC) produces agmatine and carbon dioxide via arginine decarboxylation. Agmatine is utilized in putrescine synthesis via agmatinase (AGM), and alternatively, the neurotransmitter GABA is synthesized in the diamine oxidase (DAO) pathway. Ornithine transcarbamylase (OTC) yields citrulline and phosphate. These pathways interfere with each other via intricate substrate competition mechanisms. For the sake of diagram simplicity, several intermediate steps and byproducts are omitted. In the AD brain, overactive arginase competes with NOS and ADC for the common substrate and reduces the bioavailability of arginine, which limits the production of agmatine and NO, and leads to NOS uncoupling and generation of superoxide anion. Overactivation of ornithine decarboxylase (ODC) leads to a surplus of downstream polyamine products, which can be neurotoxic []. Moreover, the gradual oxidation of polyamines by polyamine oxidase is associated with the generation of hydrogen peroxide and leads to oxidative stress [].
